Subunit: COG7
Organism: Homo sapiens

Complexes listed under this subunit:
1. Binary COG subcomplex: COG7, COG5 [CORUM, Compleat; PMID 15047703]